Phosphatidylcholine biosynthesis in Xenopus tropicalis (Western clawed frog) (Silurana tropicalis)

Class: Phospholipid metabolism

Sub-pathway: phosphatidylcholine from phosphocholine
Step 2 of 2: Choline/ethanolaminephosphotransferase 1, gene cept1, UniProt Q28H54, EC 2.7.8.1, 2.7.8.2, 2.7.8.22
  CDP-ethanolamine + a 1,2-diacyl-sn-glycerol => a 1,2-diacyl-sn-glycero-3-phosphoethanolamine + CMP + H(+) [RHEA:32943]
  CDP-choline + a 1,2-diacyl-sn-glycerol => a 1,2-diacyl-sn-glycero-3-phosphocholine + CMP + H(+) [RHEA:32939]
  1-O-alkyl-2-acyl-sn-glycerol + CDP-choline => a 1-O-alkyl-2-acyl-sn-glycero-3-phosphocholine + CMP + H(+) [RHEA:36179]
  a 1-O-(1Z-alkenyl)-2-acyl-sn-glycerol + CDP-choline => a 1-O-(1Z-alkenyl)-2-acyl-sn-glycero-3-phosphocholine + CMP + H(+) [RHEA:36227]
  1,2-dioctanoyl-sn-glycerol + CDP-choline => 1,2-dioctanoyl-sn-glycero-3-phosphocholine + CMP + H(+) [RHEA:54232]
  1,2-didecanoyl-sn-glycerol + CDP-choline => 1,2-didecanoyl-sn-glycero-3-phosphocholine + CMP + H(+) [RHEA:54236]
  CDP-choline + 1,2-di-(9Z-octadecenoyl)-sn-glycerol => 1,2-di-(9Z-octadecenoyl)-sn-glycero-3-phosphocholine + CMP + H(+) [RHEA:54240]
  1-hexadecanoyl-2-(9Z-octadecenoyl)-sn-glycerol + CDP-choline => 1-hexadecanoyl-2-(9Z-octadecenoyl)-sn-glycero-3-phosphocholine + CMP + H(+) [RHEA:54244]
  CDP-ethanolamine + 1,2-di-(9Z-octadecenoyl)-sn-glycerol => 1,2-di-(9Z-octadecenoyl)-sn-glycero-3-phosphoethanolamine + CMP + H(+) [RHEA:54248]
  1-hexadecanoyl-2-(9Z-octadecenoyl)-sn-glycerol + CDP-ethanolamine => 1-hexadecanoyl-2-(9Z-octadecenoyl)-sn-glycero-3-phosphoethanolamine + CMP + H(+) [RHEA:54252]
  1-hexadecanoyl-2-(4Z,7Z,10Z,13Z,16Z,19Z-docosahexaenoyl)-sn-glycerol + CDP-choline => 1-hexadecanoyl-2-(4Z,7Z,10Z,13Z,16Z,19Z-docosahexaenoyl)-sn-glycero-3-phosphocholine + CMP + H(+) [RHEA:54332]
  1,2-di-(9Z-hexadecenoyl)-sn-glycerol + CDP-choline => 1,2-di-(9Z-hexadecenoyl)-sn-glycero-3-phosphocholine + CMP + H(+) [RHEA:54336]
  1,2-di-(9Z-hexadecenoyl)-sn-glycerol + CDP-ethanolamine => 1,2-di-(9Z-hexadecenoyl)-sn-glycero-3-phosphoethanolamine + CMP + H(+) [RHEA:54340]
  1-O-hexadecyl-2-acetyl-sn-glycerol + CDP-choline => 1-O-hexadecyl-2-acetyl-sn-glycero-3-phosphocholine + CMP + H(+) [RHEA:54348]
  1-O-hexadecyl-2-(5Z,8Z,11Z,14Z-eicosatetraenoyl)-sn-glycerol + CDP-choline => 1-O-hexadecyl-2-(5Z,8Z,11Z,14Z)-eicosatetraenoyl-sn-glycero-3-phosphocholine + CMP + H(+) [RHEA:54352]
  Cofactors: Mg(2+), Mn(2+)
  Location: Endoplasmic reticulum membrane; Multi-pass membrane protein. Nucleus membrane; Multi-pass membrane protein
  Evidence for the pathway: by similarity
